chan su
Homo sapiens, Comparative Toxicogenomics Database, MeSH C095591

Chan su results in decreased expression of protein:
- BCL2, BCL2L1, PTGS2 (PMID 16012733)

Chan su results in increased degradation of protein:
- CTNNB1, PARP1 (PMID 16012733)

Chan su results in increased expression of protein:
- BAX (PMID 16012733)

Chan su results in decreased expression of mRNA:
- PTGS2 (PMID 16012733)

Interactions in context:
- chan su results in increased cleavage of and results in increased activity of CASP3 protein (PMID 16012733)
- chan su results in increased cleavage of and results in increased activity of CASP9 protein (PMID 16012733)
- [chan su results in increased abundance of bufalin] which results in increased susceptibility to TNFSF10 protein (PMID 21259053)
- [chan su results in increased abundance of bufotalin] which results in increased susceptibility to TNFSF10 protein (PMID 21259053)
- [chan su results in increased abundance of gamabufotalin] which results in increased susceptibility to TNFSF10 protein (PMID 21259053)
